3-phenylpropionate/cinnamic acid dioxygenase subunit beta (hcaF, b2539, UniProt Q47140); also called Digoxigenin subunit beta

Organism: Escherichia coli K-12 MG1655
EC: 1.14.12.19
General function: Involved in 3-phenylpropionate dioxygenase activity
Specific function: Part of the multicomponent 3-phenylpropionate dioxygenase. Converts 3-phenylpropionic acid (PP) and cinnamic acid (CI) into 3-phenylpropionate-dihydrodiol (PP-dihydrodiol) and cinnamic acid-dihydrodiol (CI-dihydrodiol), respectively

Pathways:
Microbial metabolism in diverse environments (ec01120); Phenylalanine metabolism (ec00360)

Metabolites:
Cinnamic acid; cis-3-(3-Carboxyethenyl)-3,5-cyclohexadiene-1,2-diol; Cis-3-(3-carboxyethyl)-3,5-cyclohexadiene-1,2-diol; cis-3-(Carboxy-ethyl)-3,5-cyclo-hexadiene-1,2-diol; Hydrocinnamic acid; Hydrogen ion; NAD; NADH; Oxygen; Trans-2,3-Dihydroxycinnamate; trans-Cinnamic acid

Gene Ontology:
Function: catalytic activity
Process: cellular aromatic compound metabolic process; cellular metabolic process; metabolic process; oxidation reduction

References:
PMID 9278503, PMID 9603882, PMID 16738553, PMID 9205837